Type: peptide

Targets:
- MRGPRX2 [MRGPRX2] (agonist, full agonist; pEC50 6.9-7.6; human; PMID 12915402, 15823563, 23396314, 28288109)
- SST1 receptor [SSTR1] (agonist, full agonist; pKi 7.7-9.1; human; PMID 9650799, 10598788)
- SST2 receptor [SSTR2] (agonist, full agonist; pKi 8.4-9.0; human; PMID 9650799, 10598788, 9652348)
- SST3 receptor [SSTR3] (agonist, full agonist; pKi 9.1-9.9; human; PMID 9650799, 10598788)
- SST4 receptor [SSTR4] (agonist, full agonist; pKi 8.6-8.8; human; PMID 9650799, 10598788)
- SST5 receptor [SSTR5] (agonist, full agonist; pKi 8.4-9.7; human; PMID 9650799, 10598788, 9652348)
- SST5 receptor [Sstr5] (agonist, full agonist; pKi 8.7-9.4; mouse; PMID 10818261)

Ligand: cortistatin-14